Vipas39: innate immunity interactions
Curated in InnateDB. Organism: Mus musculus.

- Complex of 291 interactors (physical association; G3bp1 rna, Mug1 rna, Sepsecs rna, Kif24 rna, Rtn3 rna, Tmem210 rna, Bpifb5 rna, Bcas1 rna, Mamld1 rna, 4933411K16Rik rna, Mfge8 rna, Tead3 rna, Cope rna, P4htm rna, Dnttip1 rna, Rab11fip2 rna, Dnajc10 rna, Src rna, Fbxo28 rna, Fstl4 rna, Mrpl15 rna, Zc3h10 rna, Mob3b rna, Mt4 rna, Bdkrb1 rna, Hmox1 rna, 6030452D12Rik rna, Ubr3 rna, Ikbke rna, Ctnna1 rna, Dcaf7 rna, Kndc1 rna, Camk1g rna, Dcaf5 rna, Hira rna, Ranbp2 rna, Kpnb1 rna, Mink1 rna, BC025446 rna, 1700019G17Rik rna, Ddx17 rna, Taar9 rna, Pgf rna, Mapk8ip2 rna, Rps2 rna, Slc25a4 rna, Chid1 rna, Slc25a1 rna, Pycrl rna, Tmprss3 rna, Gm6460 rna, Draxin rna, Tnxb rna, Fus rna, Rangap1 rna, Stk17b rna, Gtpbp6 rna, Fgfr4 rna, Miox rna, 2310061C15Rik rna, Tnrc6c rna, Nlrc5 rna, Epn1 rna, Dlst rna, Neu1 rna, Asb13 rna, Rere rna, Luc7l2 rna, Srsf1 rna, Ccnc rna, Ebf4 rna, Chd4 rna, Mknk2 rna, Hadh rna, Scarf2 rna, 2310036O22Rik rna, Acsf2 rna, Cxcr4 rna, Ddi2 rna, Mtch2 rna, Zfp692 rna, Ifngr2 rna, March6 rna, Rundc3a rna, Snhg3 rna, Kpna2 rna, Sox15 rna, BC005537 rna, Hdac10 rna, Pcsk7 rna, Npm3 rna, Pfkl rna, Gabarap rna, Serpina10 rna, Ddx51 rna, Sdk2 rna, Csnk1g2 rna, Pi4ka rna, Rnf115 rna, Sumo3 rna, Gnpat rna, Masp2 rna, Tbrg4 rna, Vamp2 rna, Sdf2l1 rna, Alg9 rna, Cth rna, Parvg rna, Tssk5 rna, Sh3rf1 rna, Zranb2 rna, Sec24c rna, Recql5 rna, Psmd6 rna, Parl rna, Rsl24d1 rna, Rnf5 rna, Mdn1 rna, Rab4b rna, Rexo1 rna, Thumpd3 rna, Atp13a2 rna, Pou2af1 rna, Timm23 rna, Chd3 rna, Tmbim6 rna, Ifrd2 rna, Srsf5 rna, Gnas rna, Smg5 rna, Hnrnpab rna, Mal rna, Pex19 rna, Srpr rna, Rnf4 rna, Olfr1163 rna, Traf2 rna, Bap1 rna, Aspa rna, Shisa5 rna, Acaca rna, Ddx50 rna, Olfr684 rna, Rbx1 rna, Coq6 rna, Dtnb rna, Eif4g1 rna, Morc2a rna, Opn5 rna, Anapc2 rna, Lrrc33 rna, Rabggtb rna, Pdia6 rna, Tcf3 rna, Glt8d1 rna, Wdr61 rna, Inhbb rna, Adnp2 rna, Ilf3 rna, Ubp1 rna, Ranbp3 rna, R3hdm1 rna, Mcm7 rna, Xrn2 rna, Hiat1 rna, Mcm4 rna, Pa2g4 rna, P2rx4 rna, Dand5 rna, Slc29a1 rna, Elovl1 rna, Ccna2 rna, Rbm38 rna, Dtymk rna, Appbp2 rna, ORF61 rna, Mef2d rna, Mkrn1 rna, Tkt rna, Ddx49 rna, Dgkz rna, Amy1 rna, Nat10 rna, Ankzf1 rna, Cabin1 rna, Ptp4a2 rna, Lactb2 rna, Pml rna, Imp3 rna, Polr2d rna, Bst2 rna, Emd rna, 2010204K13Rik rna, D4Wsu53e rna, Lrrc71 rna, Rcl1 rna, Arhgap23 rna, Ahcy rna, Bhlhe40 rna, Cyb5r1 rna, Bag3 rna, Ivns1abp rna, Lphn1 rna, Ak2 rna, Spcs3 rna, Tug1 rna, Nedd8 rna, B4galt1 rna, Pitpnm2 rna, 2410001C21Rik rna, Actc1 rna, Rasal1 rna, Rnf123 rna, TDPOZ1 rna, 1300001I01Rik rna, Xrcc6bp1 rna, Rer1 rna, Cyb5b rna, Pcnp rna, Stmn1 rna, Nup62 rna, Gna11 rna, Ncapd2 rna, Dpp7 rna, Vipas39 rna, Arfgap1 rna, Cd72 rna, Mll2 rna, Klhdc2 rna, Mll3 rna, Rmnd1 rna, 2810008D09Rik rna, Wdr77 rna, Slc35c2 rna, Tlk2 rna, Pdcd6 rna, Irf3 rna, Rgl2 rna, Rrnad1 rna, Clk1 rna, BC005624 rna, Zcchc17 rna, Fermt3 rna, Dync1li1 rna, Ing4 rna, Ace rna, Mettl22 rna, Tef rna, Dnaja3 rna, Pafah1b3 rna, Pdcd11 rna, Atp2a1 rna, Sall1 rna, Ctsa rna, Atg4d rna, Rbm6 rna, Slc25a12 rna, Psmb7 rna, Dctn2 rna, Ino80 rna, Chtop rna, Fbxl3 rna, Bmi1 rna, Csnk1d rna, Arl1 rna, Clcn4-2 rna, Tuba3a rna, Oxct1 rna, Trim25 rna, Tbc1d23 rna, Pnp rna, Mbtd1 rna, Trim11 rna, Akt3 rna, Kif1c rna, Prpsap1 rna, Smap2 rna, Larp1 rna, Olfr456 rna, Supt4h1 rna, Spata2 rna, Uhrf1bp1l rna, Sae1 rna). rna immunoprecipitation, B cell, spleen, PMID 23553835